Organism: Clostridium bartlettii DSM 16795
Source: RegPrecise 3
Regulator type: RNA regulatory element
Size: 6 genes in 3 operons
Method: comparative genomics reconstruction; positions are relative to the first gene's start codon

Regulated operons:
- xylB. Element: TATATGTCTTCGGGG... at -211 (score 121.3). Genes: xylB (CLOBAR_00632): Sugar (pentulose and hexulose) kinases.
- ribU. Element: AAAAAATCTTCGGGG... at -231 (score 119.4). Genes: ribU (CLOBAR_00719): Substrate-specific component RibU of riboflavin ECF transporter.
- ribD-ribE-ribBA-ribH. Element: GATTATTCTTCGGGG... at -253 (score 120.7). Genes: ribD (CLOBAR_00909): Diaminohydroxyphosphoribosylaminopyrimidine deaminase (EC 3.5.4.26) / 5-amino-6-(5-phosphoribosylamino)uracil reductase (EC 1.1.1.193); ribE (CLOBAR_00908): Riboflavin synthase alpha chain (EC 2.5.1.9); ribBA (CLOBAR_00907): 3,4-dihydroxy-2-butanone 4-phosphate synthase / GTP cyclohydrolase II (EC 3.5.4.25); ribH (CLOBAR_00906): 6,7-dimethyl-8-ribityllumazine synthase (EC 2.5.1.9).

Regulon: FMN regulon
Biological process: Riboflavin biosynthesis
Effector: Flavin mononucleotide
Regulator family: RF00050
Regulog: FMN - Clostridia-2
